spe (ZFIN:ZDB-GENE-070117-55)
GO-CAM causal activity model. Organism: Danio rerio.

Annotated activities:
- ZDB-GENE-070117-55 acts causally upstream of or within developmental pigmentation [mutant phenotype: PMID 9007256]